Candidate Homo sapiens genes, from OCR of the figure and alias matching: SARDH, SDHB, SORD, SDS, ATP5F1A, ATP5F1B, ATP5F1C, ATP5F1D, ATP5F1E, ATP5MK, ATP5ME, ATP5MF, ATP5MG, ATP5MJ, ATP5PB, ATP5PD, ATP5PF, ATP5PO, ATP5IF1, ATP5MC1, ATP5MC2, ATP5MC3, ATP8A2, BRCA2, FANCD2, PSEN1, IDH1, IDH2, FH

Caption: Mitochondrial energy metabolism. Energy metabolic processes occurring in mitochondria mainly include the TCA cycle and oxidative phosphorylation. Oxidative phosphorylation has been classified as (1) oxidizing phase: Transfer of electrons from reducing coenzymes through complexes I–IV to the electron terminal receptor “O2” (this process is also known as ETC); (2) TCA cycle: The energy released by ETC is stored in an electrochemical gradient that catalyzes the complex V that phosphorylates ADP to ATP. Complexes I/II are electron‐receiving portals in the oxidative phosphorylation pathway, receiving electrons from NADH and FADH2, respectively, but complex II does not exercise the function of pumping H+ to the intermembrane space. Complexes I/III/IV utilize the energy released during the transfer of electrons to pump H+ outward. Because complexes I–IV are anchored to the inner mitochondrial membrane, they require the lipid‐soluble electron transport “messengers”, cytochrome c and coenzyme Q (ubiquinone), in order to complete the process of ATP formation. Complex II plays a dual role in cellular energy metabolism because it is also a key enzyme in the TCA cycle. Mutations in IDH, FH, and SDH, genes encoding key enzymes in the TCA cycle, reprogram energy metabolism and promote the development of certain cancers. complexes I, NADH: ubiquinone oxidoreductase; complex II, succinate dehydrogenase; complex III, cytochrome bc1; complex IV, cytochrome c oxidase; complex V, ATP synthase; ETC, electron transport chain; FH, fumarate hydratase; IDH, isocitrate dehydrogenase; SDH, succinate dehydrogenase
Paper: Aberrant Energy Metabolism in Tumors and Potential Therapeutic Targets. Shuhao Fan, et al. Genes Chromosomes Cancer. 2024 Nov 25;63(11). PMC11587691, F3
Pathway figure: Mitochondrial energy metabolism
